Glycine biosynthesis in Metallosphaera sedula (strain ATCC 51363 / DSM 5348 / JCM 9185 / NBRC 15509 / TH2)

Class: Amino-acid biosynthesis

Sub-pathway: glycine from L-serine
Step 1 of 1: Serine hydroxymethyltransferase, gene glyA (Msed_1650), UniProt A4YHA3, EC 2.1.2.-
  Cofactors: pyridoxal 5'-phosphate
  Location: Cytoplasm
  Function: Catalyzes the reversible interconversion of serine and glycine with a modified folate serving as the one-carbon carrier. Also exhibits a pteridine-independent aldolase activity toward beta-hydroxyamino acids, producing glycine and aldehydes, via a retro-aldol mechanism.
  Evidence for the pathway: by sequence model
